MNXR189334: RXN-9826.c

Reaction: digiproside (MNXM1104878) + H2O (WATER) = aldehydo-D-fucose (MNXM1364541) + digitoxigenin (MNXM50693)
Mass and charge balanced.
Compounds:
- digiproside (MNXM1104878; metacycM:CPD-10538), C29H44O8, charge 0, SMILES C[C@H]1O[C@H](O[C@H]2CC[C@@]3(C)[C@H](CC[C@@H]4[C@@H]3CC[C@]3(C)[C@@H](C5=CC(=O)OC5)CC[C@]43O)C2)[C@H](O)[C@@H](O)[C@H]1O
- H2O (WATER; mnx:WATER), H2O, charge 0, SMILES [H]O[H]
- aldehydo-D-fucose (MNXM1364541; chebi:48203), C6H12O5, charge 0, SMILES C[C@@H](O)[C@H](O)[C@H](O)[C@@H](O)C=O
- digitoxigenin (MNXM50693; chebi:42219), C23H34O4, charge 0, SMILES C[C@]12CC[C@H](O)C[C@H]1CC[C@@H]1[C@@H]2CC[C@]2(C)[C@@H](C3=CC(=O)OC3)CC[C@]12O

The same reaction in each source database:
- ModelSEED rxn25867 (RXN-9826.c): H2O + digiproside = Cerberigenin + D-Fucoses
